iCstrKCNa01FB23 (BioModels MODEL2304270005): Glyoxylate and dicarboxylate metabolism
Organism: Corynebacterium striatum
19 reactions and 19 genes.

- Formyl-CoA + H2O -> CoA + Formate + H+ in the cytosol. Formyl coa hydrolase (EC 3.1.2.10), encoded by WP_086891279.
- Formate + NAD+ -> CO2 + NADH in the cytosol. Formate dehydrogenase (EC 1.2.1.2), encoded by WP_086891654 or WP_086892071.
- Glycolaldehyde + H2O + NAD+ -> Glycolate + 2 H+ + NADH in the cytosol. Glycolaldehyde dehydrogenase (EC 1.2.1.21), encoded by WP_086890374.
- Glycolate + O2 -> Glyoxylate + Hydrogen peroxide in the cytosol. Glycolate oxidase (EC 1.1.3.15), encoded by WP_086891611.
- 2 Glyoxylate + H+ -> 2-Hydroxy-3-oxopropanoate + CO2 in the cytosol. Glyoxalate carboligase (EC 4.1.1.47), encoded by WP_086891865.
- Hydroxypyruvate <-> 2-Hydroxy-3-oxopropanoate in the cytosol. Hydroxypyruvate isomerase (EC 5.3.1.22), no gene assigned.
- Glyoxylate + H+ + NADH -> Glycolate + NAD+ in the cytosol. Glycolate dehydrogenase (NAD) (EC 1.1.1.79), encoded by WP_086890889 or WP_086892125.
- Glyoxylate + H+ + NADPH -> Glycolate + NADP+ in the cytosol. Glycolate dehydrogenase (NADP) (EC 1.1.1.79), encoded by WP_086890889.
- L-Serine + 5,6,7,8-Tetrahydrofolate <-> Glycine + H2O + 5,10-Methylenetetrahydrofolate in the cytosol. Glycine hydroxymethyltransferase, reversible (EC 2.1.2.1), encoded by WP_086891688.
- H+ + Hydroxypyruvate + NADH -> (R)-Glycerate + NAD+ in the cytosol. Hydroxypyruvate reductase (NADH) (EC 1.1.1.81), encoded by WP_086890889.
- ATP + (R)-Glycerate -> 3-Phospho-D-glycerate + ADP + H+ in the cytosol. Glycerate kinase (EC 2.7.1.31), encoded by WP_086891114.
- ATP + (R)-Glycerate -> D-Glycerate 2-phosphate + ADP + H+ in the cytosol. Glycerate kinase (EC 2.7.1.31), encoded by WP_086891114.
- H+ + Hydroxypyruvate + NADPH -> (R)-Glycerate + NADP+ in the cytosol. Hydroxypyruvate reductase (NADPH) (EC 1.1.1.81), encoded by WP_086890889.
- L-Malate + NAD+ <-> H+ + NADH + Oxaloacetate in the cytosol. Malate dehydrogenase (EC 1.1.1.37), encoded by WP_086890518 or WP_086890870.
- Acetyl-CoA + H2O + Oxaloacetate -> Citrate + CoA + H+ in the cytosol. Citrate synthase (EC 2.3.3.3), encoded by WP_086891782 or WP_086891961.
- H+ + Oxalate -> CO2 + Formate in the cytosol. Oxalate decarboxylase (EC 4.1.1.2), no gene assigned.
- ATP + Bicarbonate + Propanoyl-CoA -> ADP + H+ + (S)-Methylmalonyl-CoA + Phosphate in the cytosol. Propionyl-CoA carboxylase (EC 6.4.1.3), encoded by WP_086890604 or WP_086891952.
- 2 Acetyl-CoA <-> Acetoacetyl-CoA + CoA in the cytosol. Acetyl-CoA C-acetyltransferase (EC 2.3.1.9), encoded by WP_086890533 or WP_086890755 or WP_086891914.
- Acetoacetyl-CoA + CoA -> 2 Acetyl-CoA in the cytosol. 3-ketoacyl-CoA thiolase (EC 2.3.1.9), encoded by WP_086890755.